Published model iRS1563: Benzoxazinoid biosynthesis
Organism: Zea mays
1 reaction and 4 genes.
The model file names no subsystems; reactions are grouped by the subsystem or pathway that their identifiers have in BiGG, VMH, KEGG or MetaCyc, so a group may be only a fragment of its pathway.

- Oxygen + 2-Oxoglutarate + DIBOA-glucoside <=> CO2 + Succinate + TRIBOA-glucoside in the cytoplasm. DIBOA-glucoside,2-oxoglutarate:oxygen oxidoreductase, encoded by LOC100191875 or LOC100285808 or LOC100191875 or LOC100192579 or LOC100274057.